# CLDN6 (claudin 6)

Organism: Homo sapiens
Source: PhosphoSitePlus regulatory sites

Modified sites with a known effect (2):
- Y196 phosphorylation: GSQGPSHyMARYSTS | process: cell adhesion, altered; signaling pathway regulation | PMID 31740618
- Y200 phosphorylation: PSHYMARySTSAPAI | process: cell adhesion, altered; signaling pathway regulation | PMID 31740618

Protein type: Cell adhesion; Membrane protein, integral; Membrane protein, multi-pass
UniProt: P56747
